Curated lipid reactions of one Homo sapiens enzyme (SwissLipids):

- H2O + 1,2-dioctanoyl-sn-glycero-3-phospho-1D-myo-inositol-3-phosphate => 1,2-dioctanoyl-sn-glycero-3-phospho-1D-myo-inositol + phosphate [RHEA:42329]

Together, these records describe MTMR1 (Phosphatidylinositol-3-phosphate phosphatase MTMR1, Q13613), Homo sapiens.